Gene cluster studied by experiment.
Organism: Neorhodopirellula lusitana
Genome: NZ_CAWLDM010000001.1, 7257044-7296969
Loci: 
Evidence: RNA-seq, differential gene expression, HPAEC-PAD, SDS-PAGE, para-hydroxybenzoic acid (PAHBAH) assay, reducing-sugar assay, Carbohydrate Polyacrylamide Gel Electrophoresis (C-PAGE), enzyme activity assay 
PMID: 39738071

Genes in order:

ACI5KW_RS26510, 1-1815 (-): sulfatase-like hydrolase/transferase
ACI5KW_RS26515, 1992-3788 (-): arylsulfatase
ACI5KW_RS26520, 4223-5773 (-): sulfatase family protein
ACI5KW_RS26525, 6671-7639 (+): CAZyme, GH117
ACI5KW_RS26530, 7936-11763 (-): CAZyme, CE20 + GH95
ACI5KW_RS26535, 12049-13536 (-): arylsulfatase
ACI5KW_RS26540 (tnpC), 13586-14980 (-): IS66 family transposase
ACI5KW_RS26545, 15236-16462 (-): CAZyme, CE7
ACI5KW_RS26550, 16844-18370 (-): CAZyme, CE20
ACI5KW_RS26555, 18653-20494 (-): arylsulfatase
ACI5KW_RS26560, 20689-21333 (-): SGNH/GDSL hydrolase family protein
ACI5KW_RS26565, 21701-23086 (-): sulfatase-like hydrolase/transferase
ACI5KW_RS26570, 23071-24255 (-): CAZyme, GH168
ACI5KW_RS26575, 24326-26569 (-): sulfatase-like hydrolase/transferase
ACI5KW_RS26580, 26638-26859 (-): hypothetical protein
ACI5KW_RS26585, 26918-28000 (+): hypothetical protein
ACI5KW_RS26590, 27987-29336 (+): transporter, TC 9.B.97.5.2
ACI5KW_RS26595, 29575-32664 (+): PD-(D/E)XK nuclease family protein
ACI5KW_RS26600, 32661-35495 (+): UvrD-helicase domain-containing protein
ACI5KW_RS26605, 35656-36279 (+): superoxide dismutase
ACI5KW_RS26610, 36733-37980 (+): PcfJ domain-containing protein
ACI5KW_RS26615, 38055-39926 (-): TolC family protein

Name of this entry: fucoidan degradation locus of Neorhodopirellula lusitana (PUL0785).